# LldR regulon

Organism: Shewanella sp MR-7
Source: RegPrecise 3
Regulator type: Transcription factor
Regulation mode: activator (repressor)
Size: 3 genes in 1 operons
Method: comparative genomics reconstruction; positions are relative to the first gene's start codon

Regulated operons:
Operon lldE-lldF-lldG
  Site: TAAATTAGCGCTACTTATTTA at -123 (score 6.3)
  lldE (Shewmr7_2809): Predicted L-lactate dehydrogenase, Fe-S oxidoreductase subunit YkgE
  lldF (Shewmr7_2810): Predicted L-lactate dehydrogenase, Iron-sulfur cluster-binding subunit YkgF
  lldG (Shewmr7_2811): Predicted L-lactate dehydrogenase, hypothetical protein subunit SO1518

Biological process: Lactate utilization
Effector: L-lactate
Regulator family: LysR
Regulator locus tag: Shewmr7_1172
Regulog: LldR - Shewanellaceae
